# compound 3j [PMID: 33975947]
Type: synthetic organic

Targets:
1. Plasmodium falciparum subtilisin-like protease 1 [SUB1] (pEC50 6.6; plasmodium falciparum 3d7; SYBR Green I assay; PMID 33975947)
2. Plasmodium falciparum subtilisin-like protease 1 [SUB1] (pIC50 8.2; plasmodium falciparum 3d7; PMID 33975947)